Cellular mechanisms involved in OA synovitis in osteoarthritis
Innate Immunity and Synovitis: Key Players in Osteoarthritis Progression. Veronica Panichi, et al. Int J Mol Sci. 2024 Nov;25(22). PMC11594236, F1

Cellular mechanisms involved in OA synovitis in osteoarthritis. OA is a multifactorial disease characterized by several risk factors such as mechanical stress, injury, metabolic dysregulation, but, above all, loss of chondrocyte cellular homeostasis that affects all other cells resident in the joint tissues. Deregulation at the cellular level triggers inflammatory mechanisms and determines the establishment of a self-sustaining low-grade inflammation, also known as “inflammaging”. The triggering of synovitis in OA is not entirely clear due to the overlap and mutual dependence of the mechanisms involved. The most accepted theory is that the loss of chondrocyte homeostasis is the first step in the chain of events. Chondrocytes are the only cell type of articular cartilage. Activation of inflammation-related signaling pathways induces the release of cartilage matrix-degrading enzymes such as MMP-13 and MMP-3, responsible for ECM remodeling in articular cartilage. ECM fragments (through the DAMPs they expose and the subsequent interaction of DAMPs with PRRs of immune cells) and proinflammatory mediators (such as cytokines) stimulate the inflammatory response of the synovium (1). Activation of inflammation leads to the recruitment of innate immune cells from the bloodstream (2) along with the activation of immunocompetent cells that reside in the synovium (mainly macrophages). The interaction between different immune cells in the synovium (3) fuels the production of multiple proinflammatory factors (4) that cause further tissue damage (5). This endless cycle is pivotal in sustaining the inflammatory milieu leading to the progression of the OA. Abbreviations: DAMPs, danger-associated molecular patterns; PAMPs, pathogen-associated molecular patterns; PRRs, pattern recognition receptors; CCL, C-C motif chemokine ligand; IL, interleukin; TNF-α, tumor necrosis factor-α; MMP, matrix metalloprotease

Text mining of the figure suggests these Homo sapiens genes: MMP13, CCL2, CCL5, CCL3, S100A8
